Apln (MGI:MGI:1353624)
GO-CAM causal activity model. Organism: Mus musculus.

Annotated activities:
- Apln acts causally upstream of or within G protein-coupled receptor signaling pathway [PMID 9792798]
- Apln has signaling receptor binding [PMID 9792798]